SAS-5-SAS-6 complex
Organism: Caenorhabditis elegans
Complex Portal accession: CPX-1374

Forms the initial central tube of the centriole, to which other proteins may be recruited during centriole formation, assembly and duplication in mitosis. The complex interacts with and is targeted to centrioles by the PP2A-SUR-6 phosphatase complex (CPX-1366) during centriole formation. sas-5 is dephosphorylated by the serine/threonine phosphatase let-92 (G5EGK8) within the PP2A-SUR-6 complex During centriole duplication, the complex may also be recruited to centrioles by the kinase zyg-1.

Properties: Heterotrimer. Molecular weight is about 80KDa. sas-5 and sas-6 interact to form semicircular or arc-like structures. Associates with the PP2A-SUR-6 complex (CPX-1366) through interactions between sas-5 and let-92, and interactions between sas-6 and paa-1 and sur-6.

Gene Ontology: centrosome duplication (GO:0051298); centriole (GO:0005814); centriole assembly (GO:0098534)

Components:
- sas-6 (Spindle assembly abnormal protein 6, UniProt O62479)
- sas-5 (Spindle assembly abnormal protein 5, UniProt Q20010)

Evidence: physical interaction evidence used in manual assertion (ECO:0000353); intact:EBI-1570143
References: PMID 23064147, PMID 15665853, PMID 21497765